Measured equilibrium constants and enthalpies of enzyme-catalysed reactions
(S)-malate(aq) + acetyl-CoA(aq) + NAD(aq) + H2O(l) = citrate(aq) + CoA(aq) + NADH(aq)
  Stern J.R.; Ochoa S.; Lynen F.; J. Biol. Chem.; 198 313 (1952). Method: spectrophotometry. Buffer: potassium phosphate (0.025 mol dm-3).
  - K' 0.48, T 295.15 K, pH 6.25, rating B
  - K' 10.8, T 295.15 K, pH 7.2, rating B
  - K' 599, T 295.15 K, pH 8.2, rating B
  - K' 5610, T 295.15 K, pH 8.7, rating B
  - K' 101, T 295.15 K, pH 7.6, rating B

Thermodynamics of the reactions of citrate (si)-synthase and malate dehydrogenase (EC 4.1.3.7&1.1.1.37), NIST TECRDB.